Pathway figure: Pathway of haem synthesis
Paper: Diagnosis and management of porphyria. Helen Thadani, et al. BMJ. 2000 Jun 17;320(7250):1647-1651. PMC1127427, F1

Caption: Pathway of haem synthesis. Blocks at various parts of the pathway result in different porphyrias (numbers in parentheses show inheritance). AR=autosomal recessive, AD=autosomal dominant
